MNXR132571: trypanothione synthase

Reaction: Enzyme-ATP-Glutathione-Glutathionylspermidine complex = Enzyme-Glutathione-Phosphate-Glutathionylspermidine complex + ADP
Not balanced or not checked.
Compounds:
- Enzyme-ATP-Glutathione-Glutathionylspermidine complex (MNXM163369; sabiorkM:29798)
- Enzyme-Glutathione-Phosphate-Glutathionylspermidine complex (MNXM163372; sabiorkM:29800)
- ADP (MNXM40333; chebi:456216), C10H12N5O10P2, charge -3, SMILES NC1=NC=NC2=C1N=CN2[C@@H]1O[C@H](COP(=O)([O-])OP(=O)([O-])[O-])[C@@H](O)[C@H]1O
EC numbers: 6.3.1.9 (trypanothione synthase)

The same reaction in each source database:
- SABIO-RK 14043: Enzyme-ATP-Glutathione-Glutathionylspermidine complex = ADP + Enzyme-Glutathione-Phosphate-Glutathionylspermidine complex
